# Pi4kb, phosphatidylinositol 4-kinase, catalytic, beta polypeptide (Mus musculus)

Lipid-related gene in the LIPID MAPS Proteome Database (LMP000012). Gene ID 107650. UniProt Q8BKC8.

Synonyms: ESTM41; PI4K-beta; PI4Kbeta; Pik4cb
Map Location: 3 F2.1 3
Catalytic Activity: ATP + 1-phosphatidyl-1D-myo-inositol = ADP + 1-phosphatidyl-1D-myo-inositol 4-phosphate. {ECO:0000250 UniProtKB:Q9UBF8}.
Enzyme Regulation: Inhibited by wortmannin. Increased kinase activity upon interaction with NCS1/FREQ. {ECO:0000250}.
Function: Phosphorylates phosphatidylinositol (PI) in the first committed step in the production of the second messenger inositol- 1,4,5,-trisphosphate (PIP). May regulate Golgi disintegration/reorganization during mitosis, possibly via its phosphorylation (By similarity). Involved in Golgi-to-plasma membrane trafficking (By similarity). {ECO:0000250}.
Similarity: Belongs to the PI3/PI4-kinase family. Type III PI4K subfamily. {ECO:0000305}.
Similarity: Contains 1 PI3K/PI4K domain. {ECO:0000255 PROSITE- ProRule:PRU00269}.
Similarity: Contains 1 PIK helical domain. {ECO:0000255 PROSITE- ProRule:PRU00878}.
Subcellular Location: Endomembrane system {ECO:0000250}. Mitochondrion outer membrane {ECO:0000250}; Peripheral membrane protein {ECO:0000250}. Rough endoplasmic reticulum membrane {ECO:0000250}; Peripheral membrane protein {ECO:0000250}. Golgi apparatus {ECO:0000250}. Note=Found in the outer membrane of mitochondria and membranes of the rough endoplasmic reticulum. Recruited to the Golgi complex by the small GTPase ARF to stimulate the synthesis of phosphatidylinositol 4,5-bisphosphate (PIP2) on the Golgi complex (By similarity). {ECO:0000250}.
Subunit: Interacts with NCS1/FREQ in a calcium-independent manner. Interacts with CALN1/CABP8 and CALN2/CABP7; in a calcium-dependent manner. This binding competes with NCS1/FREQ binding. Interacts with ARF1 and ARF3. {ECO:0000250}.
KEGG pathways: Inositol phosphate metabolism; Inositol phosphate metabolism, PI=> PIP2 => Ins(1,4,5)P3 => Ins(1,3,4,5)P4; Metabolic pathways; Phosphatidylinositol signaling system
BioCyc pathways: 3-phosphoinositide biosynthesis; D-myo-inositol (1,4,5)-trisphosphate biosynthesis; metabolism
Reactome pathways: Metabolism; Metabolism of lipids and lipoproteins; Phospholipid metabolism; PI Metabolism; Synthesis of PIPs at the Golgi membrane
GO function: 1-phosphatidylinositol 4-kinase activity (IBA); ATP binding (IEA)
GO process: phosphatidylinositol biosynthetic process (IEA); phosphatidylinositol-mediated signaling (IEA)
GO component: cytoplasm (IBA); cytosol (IEA); endoplasmic reticulum (IEA); Golgi apparatus (IEA); mitochondrial outer membrane (IEA); plasma membrane (IEA)
Domains: Phosphatidylinositol 3-/4-kinase, catalytic domain; Phosphatidylinositol 3/4-kinase, conserved site; Phosphatidylinositol 4-kinase; Phosphatidylinositol Kinase; Phosphoinositide 3-kinase, accessory (PIK) domain; Protein kinase-like domain